dorsal root ganglia homeobox protein
KEGG ortholog K24895
Symbol: DRGX, PRRXL1

Functional classification:
KEGG Orthology (KO) > Brite Hierarchies > Protein families: genetic information processing > Transcription factors
Transcription factors > Eukaryotic type > Helix-turn-helix > Homeo domain Paired-related

Genes in model organisms:
Homo sapiens (human): DRGX
Mus musculus (house mouse): Drgx
Drosophila melanogaster (fruit fly): Drgx
Rattus norvegicus (rat): Drgx
Danio rerio (zebrafish): drgx

References:
Rebelo S et al. Expression of a Prrxl1 alternative splice variant during the development of the mouse nociceptive system. Int J Dev Biol 53:1089-95 (2009) PMID:19598127
